# C8x-C8y:*-C1b:C8y+C8y-C8y+C8y
KEGG reaction class RC01869 (atom-type changes at the reaction centre, the different atoms and the matched atoms)

Substrate-product pairs
  Naringenin / Sophoraflavanone B
  3,6,9-Trihydroxypterocarpan / 4-Glyceollidin
  Naringenin chalcone / Desmethylxanthohumol
  Esculetin / 8-Geranylesculetin
  Umbelliferone / 8-Geranylumbelliferone
  Cannabigerolate / 2,4-Dihydroxy-6-pentylbenzoate
  2-Acylphloroglucinol / 2-Acyl-4-prenylphloroglucinol

Reactions
  Dimethylallyl diphosphate + 3,6,9-Trihydroxypterocarpan <=> Diphosphate + 4-Glyceollidin (R07272)
  Naringenin chalcone + Dimethylallyl diphosphate <=> Desmethylxanthohumol + Diphosphate (R08003)
  Dimethylallyl diphosphate + Naringenin <=> Diphosphate + Sophoraflavanone B (R08951)
  Geranyl diphosphate + 2,4-Dihydroxy-6-pentylbenzoate <=> Diphosphate + Cannabigerolate (R10176)
  Geranyl diphosphate + Umbelliferone <=> Diphosphate + 8-Geranylumbelliferone (R11602)
  Geranyl diphosphate + Esculetin <=> Diphosphate + 8-Geranylesculetin (R11603)
  Dimethylallyl diphosphate + 2-Acylphloroglucinol <=> Diphosphate + 2-Acyl-4-prenylphloroglucinol (R11609)

Pathways
  Flavonoid biosynthesis (rn00941)
  Isoflavonoid biosynthesis (rn00943)
  Biosynthesis of various plant secondary metabolites (rn00999)
  Metabolic pathways (rn01100)
  Biosynthesis of secondary metabolites (rn01110)

Orthologs
  coumarin 8-geranyltransferase [EC:2.5.1.138] (K21587)
  2-acylphloroglucinol 4-prenyltransferase [EC:2.5.1.136] (K21590)
  geranyl-pyrophosphate---olivetolic acid geranyltransferase [EC:2.5.1.102] (K27602)
